Organism: Arabidopsis thaliana
Source: AraCyc 15.0

Reaction steps:
1. L-leucine + 2-oxoglutarate <=> L-glutamate + 4-methyl-2-oxopentanoate (EC 2.6.1.6, 2.6.1.42)
   enzyme: branched-chain amino acid aminotransferase, encoded by Atbcat-1 (AT1G10060.2); inhibited by 2-oxoglutarate; located in mitochondrion; evidence: experimental, PMID 15821880, 12068099
   enzyme: leucine transaminase, encoded by AT1G50110.1, AT1G10060.5, AT1G50090.1, AT3G19710.1; evidence: computational
   enzyme: branched-chain amino acid aminotransferase, encoded by Atbcat-2 (AT1G10070.1), Atbcat-3 (AT3G49680.1); located in chloroplast; evidence: experimental, PMID 12068099
   enzyme: branched-chain-amino-acid transaminase, encoded by AT3G05190.1, AT5G27410.2; evidence: computational
   enzyme: L-leucine:2-oxoglutarate aminotransferase, encoded by TAA1 (AT1G70560.1); evidence: experimental, PMID 18394996
   enzyme: branched-chain-amino-acid transaminase, encoded by Atbact-5 (AT5G65780.1); located in chloroplast; evidence: experimental, PMID 12068099
2. 4-methyl-2-oxopentanoate + coenzyme A + NAD+ => isovaleryl-CoA + CO2 + NADH (EC 1.2.1)
   enzyme: branched-chain keto-acid dehydrogenase complex, encoded by AT5G09300.1 + AT3G13450.1 + BCE2 (AT3G06850.1) + LPD2 (AT3G17240.1); located in mitochondrion; evidence: experimental, PMID 14764908, 10681595
   enzyme: AT5G09300.1, encoded by AT5G09300.1; evidence: computational
   enzyme: 4-methyl-2-oxopentanoate dehydrogenase (acylating), encoded by AT1G48030.1; evidence: computational
3. isovaleryl-CoA + an oxidized electron-transfer flavoprotein + H+ => 3-methylcrotonyl-CoA + a reduced electron-transfer flavoprotein (EC 1.3.8.4)
   enzyme: isovaleryl-CoA dehydrogenase, encoded by AT3G45300.1; located in mitochondrion; evidence: experimental, PMID 11402190
4. hydrogencarbonate + 3-methylcrotonyl-CoA + ATP => H+ + ADP + phosphate + 3-methylglutaconyl-CoA (EC 6.4.1.4)
   enzyme: methylcrotonoyl-CoA carboxylase, encoded by AT1G03090.2; evidence: computational
   enzyme: 3-methylcrotonyl-CoA carboxylase, encoded by AT1G03090.2 + AT4G34030.1; located in mitochondrion; evidence: experimental, PMID 12068107
5. H2O + 3-methylglutaconyl-CoA => (S)-3-hydroxy-3-methylglutaryl-CoA (EC 4.2.1.18)
   enzyme: methylglutaconyl-CoA hydratase, encoded by AT4G16800.1; evidence: computational
6. (S)-3-hydroxy-3-methylglutaryl-CoA => acetoacetate + acetyl-CoA (EC 4.1.3.4)
   enzyme: hydroxymethylglutaryl-CoA lyase, encoded by AT2G26800.2; located in mitochondrion; evidence: computational

Genes (20): BCAT-1, AT1G50110, BCAT-2, AT3G05190, BCAT3, BCAT7, TAA1, ATBCAT-5, AT5G27410, BCAT4, AT5G09300, DIN4, BCE2, mtLPD2, mtLPD1, IVD, MCCA, MCCB, AT4G16800, AT2G26800

Pathway name: L-leucine degradation I

Identifier: LEU-DEG2-PWY
Pathway class: L-leucine Degradation
Evidence: experimental
References: PMID 14764908, 12068099, 15821880, 10681595, 16666252

Summary:
In plants the branched-chain amino acids, leucine, isoleucine and valine, can be broken down. The end products of the catabolic pathways, acetyl-CoA, propionyl-CoA and acetoacetate, enter the TCA cycle to generate energy. The branched-chain amino acids promote their own degradations, but only during seed germination, senescence, or under sugar starvation. It suggests the degradation pathways provide alternative carbon sources for the plant during severe conditions. In addition, the branched-chain amino acids and their derived alpha-keto acids are cytotoxic. Thus the degradation pathways may be an important detoxification mechanism to prevent their build-up.

Degradation of the three branched-chain amino acids shares the same enzymes for the initial steps. 

All the Arabidopsis enzymes for leucine degradation have been detected in mitochondria [PMID 14764908], suggesting a mitochondrial location of the pathway. A few later step enzymes for isoleucine and valine degradation were not detected in this organelle. Rather, they were found in peroxisomes. It is possible that the degradation of isoleucine and valine spans mitochondria and peroxisomes in Arabidopsis [PMID 14764908]. In some other plants including mung bean and sunflower, isolated peroxisomes can convert labeled branched-chain amino acids to propionyl- and acetyl-CoAs. It indicates peroxisomes could be the sole location of branched-chain amino acid degradation pathways in certain species [PMID 16666252, 16667190].
